RPL12: innate immunity interactions
Curated in InnateDB. Organism: Homo sapiens.

- APP interacts with RPL12 (physical association). protein array, PMID 21832049